SynGO synapse annotation of Akap5
Organism: Rattus norvegicus
Type: Gene Ontology causal activity model
Rationale: AKAP150 Is Present in the PSD and at Synaptic Sites in Cultured Hippocampal Neurons (Figure 1). 28/6/2017 Pim - See more detailed feedback and breakdown of this paper in ticket #396. Experimental description: Cultured rat neonatal hippocampal neurons were grown on coverslips PSD fractions were prepared from frozen rat brains For immunoprecipitation extracts of rat forebrain crude synaptosomes were prepared "Construction of His-tagged AKAP79 in the pET16 vector and AKAP79:GFP and AKAP79-Pro:GFP in the pEGFPN1 vector (Clon- tech) has been described (Gao et al., 1997; Dell'Acqua et al., 1998)." 10/4/2017 Pim - The synaptic localization of rat AKAP120 in the PSD fraction suggest that the rat protein is localized in the PSD. This is strengthened by showing that the mouse proptein can interact with all kinds of postsynaptic proteins. But the primary relevant data on localization is made on the rat protein.

Annotated activities:
1. activity of Akap5 [PMID 10939335]
   occurs in: postsynaptic density, intracellular component (part of glutamatergic synapse (part of hippocampal formation)) [PMID 10939335]

Gene products: Akap5